PMID:22431748 mouse LN
GO-CAM causal activity model. Organism: Mus musculus.

Steps, upstream to downstream:
1. protein binding, enabled by Rad23b [PMID 22431748]
   input: Xpc [PMID 22431748]
   directly positively regulates (+) step 5 (Xpc damaged DNA binding) [PMID 22431748]
2. protein binding, enabled by Xpc [PMID 22431748]
   input: Rad23b [PMID 22431748]
3. activity of Rad23a [PMID 22431748]
   is causally upstream of, positive effect (+) step 5 (Xpc damaged DNA binding) [PMID 22431748]
4. activity of Rad23b [PMID 22431748]
   is causally upstream of, positive effect (+) step 5 (Xpc damaged DNA binding) [PMID 22431748]
5. damaged DNA binding, enabled by Xpc [PMID 22431748]
   occurs in: site of DNA damage [PMID 22431748]
   part of: UV-damage excision repair [PMID 22431748]; nucleotide-excision repair [PMID 22431748]
Other statements:
- Rad23b (located in cytoplasm) [PMID 22431748]
- Rad23b (located in nucleus) [PMID 22431748]

Gene products: Rad23a, Rad23b, Xpc